Pathway: L-leucine biosynthesis
Organism: Phocaeicola vulgatus (strain ATCC 8482 / DSM 1447 / JCM 5826 / CCUG 4940 / NBRC 14291 / NCTC 11154) (Bacteroides vulgatus)

Class: Amino-acid biosynthesis

Sub-pathway: L-leucine from 3-methyl-2-oxobutanoate
Step 2 of 4: 3-isopropylmalate dehydratase large subunit, gene leuC (BVU_2005), UniProt A6L1V8, EC 4.2.1.33
  (2R,3S)-3-isopropylmalate = (2S)-2-isopropylmalate [RHEA:32287]
  Cofactors: [4Fe-4S] cluster
  Evidence for the pathway: by sequence model
